MNXR207240: reaction in the MetaNetX namespace

Reaction: hydrogencarbonate (MNXM1094693) [side 1] + S-Glutathionyl-Ethacrynic-Acid (MNXM1372797) [side 1] + glycolithocholate (MNXM736494) [side 2] = hydrogencarbonate (MNXM1094693) [side 2] + S-Glutathionyl-Ethacrynic-Acid (MNXM1372797) [side 2] + glycolithocholate (MNXM736494) [side 1]
Mass and charge balanced. Transport between compartments.
Compounds:
- hydrogencarbonate (MNXM1094693; chebi:17544), CHO3, charge -1, SMILES [H]OC(=O)[O-]
- S-Glutathionyl-Ethacrynic-Acid (MNXM1372797; vmhM:HC02201), C23H25Cl2N3O9S, charge -1, SMILES C=C(CC)C(=O)C1=C(Cl)C(Cl)=C(OCC(=O)SC[C@H](N=C([O-])CCC(N)C([O])=O)C(O)=NCC(=O)O)C=C1
- glycolithocholate (MNXM736494; chebi:60008), C26H42NO4, charge -1, SMILES C[C@H](CCC(=O)NCC(=O)[O-])[C@H]1CC[C@H]2[C@@H]3CC[C@@H]4C[C@H](O)CC[C@]4(C)[C@H]3CC[C@]12C

The same reaction in each source database:
- VMH r2174: Bicarbonate [cytosol] + glycolithocholate [extracellular] + S-Glutathionyl-Ethacrynic-Acid [cytosol] => Bicarbonate [extracellular] + glycolithocholate [cytosol] + S-Glutathionyl-Ethacrynic-Acid [extracellular]
